dioxinodehydroeckol
Mus musculus, Comparative Toxicogenomics Database, MeSH C550453

Dioxinodehydroeckol results in decreased expression of mRNA:
- Acsl1, Cebpa, Fabp4, Fasn, Lep, Lipe, Lpl, Plin1, Pparg, Slc27a1, Srebf1 (PMID 20385110)

Dioxinodehydroeckol results in decreased expression of protein:
- Cebpa, Pparg, Srebf1 (PMID 20385110)

Dioxinodehydroeckol results in increased expression of mRNA:
- Tnf (PMID 20385110)
